Organism: Coccidioides immitis (strain RS) (Valley fever fungus)

Member: Deoxyhypusine hydroxylase, gene LIA1, UniProt Q1E9L2, EC 1.14.99.29
  [eIF5A protein]-deoxyhypusine + AH2 + O2 = [eIF5A protein]-hypusine + A + H2O [RHEA:14101]
  Cofactors: Fe(2+)
  Location: Cytoplasm. Nucleus
  Function: Catalyzes the hydroxylation of the N(6)-(4-aminobutyl)-L-lysine intermediate to form hypusine, an essential post-translational modification only found in mature eIF-5A factor.
  Evidence for the pathway: by sequence model

Pathway: eIF5A hypusination (protein modification) in Coccidioides immitis (strain RS) (Valley fever fungus).
